MNXR173481: R06201

Reaction: beta-D-galacturonate = Pectate + H2O
Not balanced or not checked.
EC numbers: 3.2.1.15 (endo-polygalacturonase); 3.2.1.67 (galacturonan 1,4-alpha-galacturonidase)

The same reaction in each source database:
- ModelSEED rxn15598 (R06201): H2O + Pectate = D-Galacturonate
- ModelSEED rxn15599 (R06201): H2O + Pectate = galacturonate
